Organism: Rhizobium etli (strain CIAT 652)

Member: Phospho-N-acetylmuramoyl-pentapeptide-transferase, gene mraY (RHECIAT_CH0003001), UniProt B3PTW3, EC 2.7.8.13
  UDP-N-acetyl-alpha-D-muramoyl-L-alanyl-gamma-D-glutamyl-meso-2,6-diaminopimeloyl-D-alanyl-D-alanine + di-trans,octa-cis-undecaprenyl phosphate = di-trans,octa-cis-undecaprenyl diphospho-N-acetyl-alpha-D-muramoyl-L-alanyl-D-glutamyl-meso-2,6-diaminopimeloyl-D-alanyl-D-alanine + UMP [RHEA:28386]
  Cofactors: Mg(2+)
  Location: Cell inner membrane; Multi-pass membrane protein
  Function: Catalyzes the initial step of the lipid cycle reactions in the biosynthesis of the cell wall peptidoglycan: transfers peptidoglycan precursor phospho-MurNAc-pentapeptide from UDP-MurNAc-pentapeptide onto the lipid carrier undecaprenyl phosphate, yielding undecaprenyl-pyrophosphoryl-MurNAc-pentapeptide, known as lipid I.
  Evidence for the pathway: by sequence model
Member: Biosynthetic peptidoglycan transglycosylase, gene mtgA (RHECIAT_CH0004300), UniProt B3PR74, EC 2.4.99.28
  [GlcNAc-(1->4)-Mur2Ac(oyl-L-Ala-gamma-D-Glu-L-Lys-D-Ala-D-Ala)](n)-di-trans,octa-cis-undecaprenyl diphosphate + beta-D-GlcNAc-(1->4)-Mur2Ac(oyl-L-Ala-gamma-D-Glu-L-Lys-D-Ala-D-Ala)-di-trans,octa-cis-undecaprenyl diphosphate = [GlcNAc-(1->4)-Mur2Ac(oyl-L-Ala-gamma-D-Glu-L-Lys-D-Ala-D-Ala)](n+1)-di-trans,octa-cis-undecaprenyl diphosphate + di-trans,octa-cis-undecaprenyl diphosphate + H(+) [RHEA:23708]
  Location: Cell inner membrane; Single-pass membrane protein
  Evidence for the pathway: by sequence model
Member: UDP-N-acetylglucosamine 1-carboxyvinyltransferase, gene murA (RHECIAT_CH0000654), UniProt B3PNT1, EC 2.5.1.7
  phosphoenolpyruvate + UDP-N-acetyl-alpha-D-glucosamine = UDP-N-acetyl-3-O-(1-carboxyvinyl)-alpha-D-glucosamine + phosphate [RHEA:18681]
  Location: Cytoplasm
  Function: Cell wall formation. Adds enolpyruvyl to UDP-N-acetylglucosamine.
  Evidence for the pathway: by sequence model
Member: UDP-N-acetylenolpyruvoylglucosamine reductase, gene murB (RHECIAT_CH0002996), UniProt B3PTV8, EC 1.3.1.98
  UDP-N-acetyl-alpha-D-muramate + NADP(+) = UDP-N-acetyl-3-O-(1-carboxyvinyl)-alpha-D-glucosamine + NADPH + H(+) [RHEA:12248]
  Cofactors: FAD
  Location: Cytoplasm
  Evidence for the pathway: by sequence model
Member: UDP-N-acetylglucosamine--N-acetylmuramyl-(pentapeptide) pyrophosphoryl-undecaprenol N-acetylglucosamine transferase, gene murG (RHECIAT_CH0002998), UniProt B3PTW0, EC 2.4.1.227
  di-trans,octa-cis-undecaprenyl diphospho-N-acetyl-alpha-D-muramoyl-L-alanyl-D-glutamyl-meso-2,6-diaminopimeloyl-D-alanyl-D-alanine + UDP-N-acetyl-alpha-D-glucosamine = di-trans,octa-cis-undecaprenyl diphospho-[N-acetyl-alpha-D-glucosaminyl-(1->4)]-N-acetyl-alpha-D-muramoyl-L-alanyl-D-glutamyl-meso-2,6-diaminopimeloyl-D-alanyl-D-alanine + UDP + H(+) [RHEA:31227]
  Location: Cell inner membrane; Peripheral membrane protein; Cytoplasmic side
  Function: Cell wall formation. Catalyzes the transfer of a GlcNAc subunit on undecaprenyl-pyrophosphoryl-MurNAc-pentapeptide (lipid intermediate I) to form undecaprenyl-pyrophosphoryl-MurNAc-(pentapeptide)GlcNAc (lipid intermediate II).
  Evidence for the pathway: by sequence model

Pathway: peptidoglycan biosynthesis (cell wall biogenesis) in Rhizobium etli (strain CIAT 652).
